Ortholog: chromodomain-helicase-DNA-binding protein 3
KEGG ortholog K11642
Symbol: CHD3, MI2A
EC: 5.6.2.-

Pathways
  ATP-dependent chromatin remodeling (map03082)

Diseases
  Snijders Blok-Campeau syndrome (H02614)
  Neurodevelopmental disorder with macrocephaly (H02616)

Functional classification
  KEGG Orthology (KO) > Brite Hierarchies > Protein families: genetic information processing > Chromosome and associated proteins
  Chromosome and associated proteins > Eukaryotic type > Heterochromatin formation proteins > Other heterochromatin formation proteins
  Chromosome and associated proteins > Eukaryotic type > Chromatin remodeling factors > NuRD complex

Genes in model organisms
  Homo sapiens (human): CHD3
  Mus musculus (house mouse): Chd3
  Rattus norvegicus (rat): Chd3
  Danio rerio (zebrafish): chd3

Cross-references
  GO: 0003678

References
  Aubry F et al. Identification of a human 17p-located cDNA encoding a protein of the Snf2-like helicase family. Eur J Biochem 254:558-64 (1998) PMID:9688266
  Marfella CG and Imbalzano AN. The Chd family of chromatin remodelers. Mutat Res 618:30-40 (2007) doi:10.1016/j.mrfmmm.2006.07.012
  Sillibourne JE et al. Chromatin remodeling proteins interact with pericentrin to regulate centrosome integrity. Mol Biol Cell 18:3667-80 (2007) doi:10.1091/mbc.E06-07-0604
